Trehalose biosynthetic pathway in plants
Characterization of Trehalose-6-phosphate Synthase and Trehalose-6-phosphate Phosphatase Genes and Analysis of its Differential Expression in Maize (Zea mays) Seedlings under Drought Stress. Phamela Acosta-Pérez, et al. Plants (Basel). 2020 Mar;9(3):315. PMC7154934, S1
